MNXR201348: reaction in the MetaNetX namespace

Reaction: a uridine in RNA (MNXM1090411) + S-adenosyl-L-methionine (MNXM1363767) = S-adenosyl-L-homocysteine (MNXM1102167) + a 5-methyluridine in RNA (MNXM1563314)
Not balanced or not checked.

The same reaction in each source database:
- Rhea 69867: a uridine in RNA + S-adenosyl-L-methionine = a 5-methyluridine in RNA + S-adenosyl-L-homocysteine + H(+)
